Pathway: CTP biosynthesis via de novo pathway
Organism: Buchnera aphidicola subsp. Cinara cedri (strain Cc)

Class: Pyrimidine metabolism

Sub-pathway: UDP from UMP (UMPK route)
Step 1 of 1: Uridylate kinase, gene pyrH (BCc_144), UniProt Q057S9, EC 2.7.4.22
  UMP + ATP = UDP + ADP [RHEA:24400]
  Regulation: Inhibited by UTP.
  Location: Cytoplasm
  Evidence for the pathway: by sequence model
